Category: N- and C-terminal methyltransferases
Organism: Homo sapiens
Source: HGNC, mainclass

Members (5):
1. ICMT, LCMT2, METTL13, NTMT1, NTMT2